Linoleic acid (LA) metabolism

Organism: Homo sapiens
Source: Reactome R-HSA-2046105; GO: linoleic acid metabolic process (GO:0043651)

Part of: alpha-linolenic (omega3) and linoleic (omega6) acid metabolism

Linoleic acid (LA, 18:2(n-6)) is an omega-6 fatty acid obtained through diet, mainly from vegetable oils. Omega-6 fatty acids helps stimulate skin and hair growth, maintain bone health, regulate metabolism, and maintain the reproductive system. All the desaturation and elongation steps occur in the endoplasmic reticulum (ER) except for the final step which requires translocation to peroxisomes for partial beta-oxidation. The linoleic acid pathway involves the following steps: 18:2(n-6)-->18:3(n-6)--> 20:3(n-6)-->20:4(n-6)-->22:4(n-6)-->24:4(n-6)-->24:5(n-6)-->22:5(n-6). Two desaturation enzymes are involved in this process: delta-6 desaturase which converts 18:2(n-6) to 18:3 (n-6) and 24:4(n-6) to 24:5(n-6) respectively, and delta-5 desaturase which converts 20:3(n-6) to 20:4(n-6). (Sprecher 2002).
References, PMID: 14636670, 12324224, 8609415, 10903473, 17168669

Steps in order:

Step 1. Activation of linoleic acid to linoleoyl-CoA
The dietary essential fatty acid (EFA) linoleic acid (LA) is activated to a high energy form known as linoleoyl-CoA by the action of long-chain acyl-CoA synthetases (ACSLs). Thioesterification of long-chain fatty acids into their acyl-CoA derivatives is considered to be the first committed step in fatty acid metabolism. Formation of acyl-CoA allows an otherwise non-reactive fatty acid to participate in biosynthetic or catabolic pathways. This acyl CoA form is converted to its longer-chain polyunsaturated products by a series of desaturation and elongation reactions (Ellis et al. 2010, Watkins 2008).
Inputs: LA [endoplasmic reticulum lumen] + ATP(4-) [endoplasmic reticulum membrane] + CoA-SH [endoplasmic reticulum lumen]
Outputs: PPi [endoplasmic reticulum membrane] + LA-CoA [endoplasmic reticulum lumen] + AMP [endoplasmic reticulum membrane]
Enzyme or catalyst: ACSL1 [endoplasmic reticulum membrane], long-chain fatty acid-CoA ligase activity (EC 6.2.1.3)
Where:
  LA = linoleic acid
  CoA-SH = coenzyme A(4-)
  LA-CoA = linoleoyl-CoA(4-)
  ACSL1 (as a complex) = complex of Mg2+, ACSL1
References, PMID: 7061494, 18024425, 20480548
Followed by: step 2

Step 2. Desaturation of Linoleoyl-CoA to gamma-linolenoyl-CoA
The first major step in the metabolism of linoleic acid (LA) is desaturation of delta 9,12-octadecadienoyl CoA/linoleoyl CoA (LA-CoA) to delta 6,9,12-octodecatrienoyl CoA/gamma-lenoleoyl CoA (GLA-CoA). This step is catalyzed by delta-6-destaurase (fatty acid desaturase-2, FADS2) which introduces a cis-double bond between carbons 6 and 7. This is the rate limiting step in LA metabolism (Horrobin 1993).
Inputs: 2 NADH + LA-CoA + O2
Outputs: 2 H2O + GLA-CoA + 2 NAD
Takes place in: endoplasmic reticulum lumen
Enzyme or catalyst: FADS2 [endoplasmic reticulum membrane], acyl-CoA 6-desaturase activity (EC 1.14.19.3)
Where:
  GLA-CoA = gamma-linolenoyl-CoA
References, PMID: 12713571, 11988075, 8386433, 12562861
Followed by: step 3

Step 3. Elongation of gamma-lenolenoyl-CoA to dihomo-gamma-lenolenoyl-CoA
Gamma-linolenoyl-CoA (6,9,12-20:3(n-6)) is rapidly elongated to dihomo-gamma-linolenoyl-CoA (DGL-CoA; 8,11,14-20:3(n-6)) by the action of C18-PUFA-specific elongase 5 (ELOVL5). Two carbon atoms are added during this reaction. DGL-CoA later undergoes desaturation to form arachidonic acid (AA, 5,8,11,14-20:4(n-6)).
Depending on the cell type, DGL-CoA can also be metabolized by cyclooxygenases and lipoxygenases to produce anti-inflammatory eicosanoids (prostaglandins of series 1 (PGE1) and 15-hydroxyeico- satrienoic acid (15-HETrE)). GLA and these two oxidative metabolites exert clinical effects in a variety of diseases, including suppression of chronic inflammation, vasodilation and lowering of blood pressure, inhibition of platelet aggregation and thrombosis. (Fan et al. 2001, Fan & Chapkin 1998, Kapoor & Huang. 2006)
Inputs: 2 NADPH + GLA-CoA + Malonyl-CoA
Outputs: DGL-CoA + 2 NADP+ + CoA-SH + CO2 + H2O
Takes place in: endoplasmic reticulum lumen
Enzyme or catalyst: ELOVL1,2,3,5 [endoplasmic reticulum membrane], fatty acid elongase activity (EC 2.3.1.199)
Where:
  DGL-CoA = all-cis-icosa-8,11,14-trienoyl-CoA
  ELOVL1,2,3,5 = any of ELOVL1, ELOVL2, ELOVL3, ELOVL5
References, PMID: 8609415, 9732298, 10970790, 17168669
Followed by: step 4

Step 4. Desaturation of dihomo-gamma-lenolenoyl-CoA to arachidonoyl-CoA
DGL-CoA (8,11,14-eicosatrienoyl-CoA) undergoes desaturation by delta 5-desaturase (D5-desaturase) forming arachidonoyl-CoA (AA-CoA, 5,8,11,14-Eicosatetraenoic acid). D5-desaturase has 62% sequence identity with D6-desaturase but desaturates a different carbon atom, adding a double bond at position C5 in arachidonoyl-CoA (AA-CoA). AA can be metabolized by variety of oxygenases (including cyclo-oxygenase and lipoxygenase systems) to form a family of varying products known as eicosanoids, prostaglandins, leukotrines and thromboxanes thus playing important role in inflamation response.
Inputs: DGL-CoA + 2 NADH + O2
Outputs: arachidonoyl-CoA (AA-CoA) + 2 H2O + 2 NAD
Takes place in: endoplasmic reticulum lumen
Enzyme or catalyst: FADS1 [endoplasmic reticulum membrane], omega-6 fatty acid desaturase activity
Where:
  arachidonoyl-CoA (AA-CoA) = arachidonoyl-CoA(4-)
References, PMID: 10601301, 10769175
Followed by: step 5

Step 5. Elongation of arachidonyl-CoA to docosatetraenoyl-CoA
Arachidonyl-CoA undergoes a two-carbon chain elongation on the carboxyl end to form docosatetraenoyl-CoA (DTA-CoA/Adrenic acid/7,10,13,16-docosatetraenoic acid (7,10,13,16-22:4(n-6)). This reaction is catalyzed by the enzymes ELOVL5 or ELOVL2. Malanoyl-CoA provides the additional two carbons required for elongation. Docosatetraenoyl-CoA is further metabolized by cyclooxygenases (COX), lipoxygenases (LO) and cytochrome P450s (CYP450s) to dihomo (DH) eicosanoids (Kopf et al. 2010, Leonard et al. 2004).
Inputs: arachidonoyl-CoA (AA-CoA) + 2 NADPH + Malonyl-CoA
Outputs: CoA-SH + CO2 + H2O + DTA-CoA
Takes place in: endoplasmic reticulum lumen
Enzyme or catalyst: ELOVL5/ELOVL2 [endoplasmic reticulum membrane], fatty acid elongase activity (EC 2.3.1.199)
Where:
  DTA-CoA = (7Z,10Z,13Z,16Z)-docosatetraenoyl-CoA
  ELOVL5/ELOVL2 = any of ELOVL2, ELOVL5
References, PMID: 14636670, 10970790, 20038752
Followed by: step 6

Step 6. Elongation of docosatetraenoyl-CoA to tetracosatetraenoyl-CoA
Docosatetraenoyl-CoA is elongated to tetracosatetraenoyl-CoA (TTA-CoA, 9,12,15,18-tetracosatetraenoic acid, 9,12,15,18-24:4(n-6)) by the elongase enzyme ELOVL2.
Inputs: 2 NADPH + DTA-CoA + Malonyl-CoA
Outputs: TTA-CoA + CoA-SH + CO2 + H2O
Takes place in: endoplasmic reticulum lumen
Enzyme or catalyst: ELOVL2 [endoplasmic reticulum membrane], fatty acid elongase activity (EC 2.3.1.199)
Where:
  TTA-CoA = (9Z,12Z,15Z,18Z)-tetracosatetraenoyl-CoA
References, PMID: 9704073, 14636670, 5411545
Followed by: step 7

Step 7. Desaturation of tetracosatetraenoyl-CoA to tetracosapentaenoyl-CoA
Tetracosatetraenoyl-CoA is further desaturated by delta 6-desaturase (FADS2) to tetracosapentaenoyl-CoA (TPA-CoA, 6,9,12,15,18-24:5(n-6)).
Inputs: TTA-CoA + 2 NADH + O2
Outputs: 2 H2O + TPA-CoA + 2 NAD
Takes place in: endoplasmic reticulum lumen
Enzyme or catalyst: FADS2 [endoplasmic reticulum membrane], acyl-CoA 6-desaturase activity (EC 1.14.19.3)
Where:
  TPA-CoA = (6Z,9Z,12Z,15Z,18Z)-tetracosapentaenoyl-CoA(4-)
References, PMID: 11988075, 1834642
Followed by: step 8

Step 8. Translocation of tetracosapentaenoyl-CoA to peroxisomes
Prior to this reaction all the enzymes involved in the desaturation and elongation of linoleic acid are located in the ER, but for this last step tetracosapentaenoyl-CoA must be transferred to the peroxisomes for partial beta-oxidation to docosapentaenoyl-CoA (DPA-CoA, 4,7,10,13,16-22:5(n-6)) (Su et al. 2001).
Inputs: ATP(4-) [endoplasmic reticulum membrane] + TPA-CoA [endoplasmic reticulum lumen]
Outputs: Pi [endoplasmic reticulum membrane] + TPA-CoA [peroxisomal matrix] + ADP(3-) [endoplasmic reticulum membrane]
Enzyme or catalyst: ABCD1 [peroxisomal membrane], long-chain fatty acid transmembrane transporter activity (EC 7.6.2.4)
References, PMID: 11500517, 12897190, 9684854
Followed by: step 9

Step 9. Peroxisomal beta-oxidation of tetracosapentaenoyl-CoA to Docosapentaenoyl-CoA
One cycle of peroxisomal beta-oxidation shortens C24:5(n-6) to C22:5(n-6), releasing one molecules of acetyl-CoA. Peroxisomal acyl-coenzyme A oxidase 1 (AOX), D-bifunctional protein (DBP/MFE2), and either peroxisomal 3-oxoacyl-CoA thiolase (Th) or SCPx thiolase (SCPx) enzymes have been proposed to be responsible for this partial beta-oxidation (Infante & Huszagh 1998, Su et al. 2001).
Inputs: TPA-CoA
Outputs: DPA
Takes place in: peroxisomal matrix
Where:
  DPA = (4Z,7Z,10Z,13Z,16Z)-docosapentaenoate
References, PMID: 11500517, 9684854
Followed by: step 10

Step 10. Translocation of DPA to the ER
The resulted free DPA is transported back to ER, where it is incorporated into membrane lipids.
Inputs: DPA [peroxisomal matrix]
Outputs: DPA [endoplasmic reticulum lumen]
References, PMID: 11500517, 20480548

Members (8): ABCD1, ACSL1, ELOVL1, ELOVL2, ELOVL3, ELOVL5, FADS1, FADS2